transmembrane protein 139
KEGG ortholog K28421
Symbol: TMEM139

## Functional classification
KEGG Orthology (KO) > Brite Hierarchies > Protein families: signaling and cellular processes > Transporters
Transporters > Other transporters > Accessory factors involved in transport

## Genes in model organisms
Homo sapiens (human): TMEM139
Mus musculus (house mouse): Tmem139
Rattus norvegicus (rat): Tmem139

## Cross-references
TC: 8.A.60.1

## References
Nuiplot NO et al. Transmembrane protein 139 (TMEM139) interacts with human kidney isoform of anion exchanger 1 (kAE1). Biochem Biophys Res Commun 463:706-11 (2015) doi:10.1016/j.bbrc.2015.05.128
Zhang S et al. TMEM139 prevents NSCLC metastasis by inhibiting lysosomal degradation of E-cadherin. Cancer Sci 113:1999-2007 (2022) doi:10.1111/cas.15341
